ELOVL4, ELOVL fatty acid elongase 4 (Macaca mulatta)

Lipid-related gene in the LIPID MAPS Proteome Database (LMP014053). Gene ID 692070. UniProt Q3S8M4.

Map Location: chromosome:4
EC Number: 2.3.1.199
KEGG pathways: Fatty acid elongation
GO function: transferase activity (IEA)
GO process: fatty acid elongation, saturated fatty acid (ISS); very long-chain fatty acid biosynthetic process (ISS)
GO component: endoplasmic reticulum (ISS); integral component of endoplasmic reticulum membrane (ISS)
Domains: ELO family